# DHX40 protein (gene DHX40, UniProt A6QQF4, BMDBP01769)

Organism: Bos taurus
Type: enzyme
General function: Replication, recombination and repair

## Associated metabolites
trans-Aconitic acid